Organisms with evidence: Arabidopsis thaliana, Fragaria x ananassa, Populus trichocarpa, Mesembryanthemum crystallinum, Rosa chinensis, Oryza sativa Japonica Group
Source: MetaCyc

Reactions in order:
1. 4-coumarate + a reduced [NADPH-hemoprotein reductase] + oxygen => trans-caffeate + H2O + an oxidized [NADPH-hemoprotein reductase] (EC 1.14.14.96)
   enzyme: 4-coumarte,NADPH:oxygen oxidoreductase (3-hydroxylating) [Arabidopsis thaliana], encoded by CYP98A3 (At2g40890); located in endoplasmic reticulum
2. S-adenosyl-L-methionine + trans-caffeate => H+ + ferulate + S-adenosyl-L-homocysteine (EC 2.1.1.68)
   enzyme: caffeate O-methyltransferase [Fragaria x ananassa], encoded by FaOMT (Q9M602)
   enzyme: caffeate 3-O-methyltransferase [Populus trichocarpa], encoded by COMT2 (C6FFB6), COMT1 (A9P830)
   enzyme: caffeate o-methyltransferase, gene not recorded
   enzyme: caffeate 3-O-methyltransferase [Mesembryanthemum crystallinum], encoded by PFOMT (Q6YI95); activated by Zn2+, Ca2+, Co2+, Mg2+; inhibited by Cu2+
   enzyme: caffeate O-methyltransferase [Rosa chinensis], encoded by RcOMT3 (Q7X9I9)
   enzyme: caffeate o-methyltransferase [Arabidopsis thaliana], encoded by OMT1
3. ferulate + a reduced [NADPH-hemoprotein reductase] + oxygen => 5-hydroxyferulate + H2O + an oxidized [NADPH-hemoprotein reductase] (EC 1.14.14.-)
   enzyme: ferulate 5-hydroxylase [Arabidopsis thaliana], encoded by CYP84A1 (At4g36220)
4. S-adenosyl-L-methionine + 5-hydroxyferulate => H+ + sinapate + S-adenosyl-L-homocysteine (EC 2.1.1.68)
   enzyme: 5-hydroxyferulate O-methyltransferase [Oryza sativa], encoded by ROMT-15 (Os08g0498100); cofactors: Mg2+

Genes (9): CYP98A3, FaOMT, COMT2, PFOMT, RcOMT3, COMT1, OMT1, CYP84A1, ROMT-15

The pathway described above is: free phenylpropanoid acid biosynthesis

Identifier: PWY-2181
Pathway class: Cinnamate Biosynthesis
Linked pathways: sinapate -> sinapate ester biosynthesis; cinnamate -> phenylpropanoid biosynthesis -> phenylpropanoid biosynthesis, initial reactions; 4-coumarate -> phenylpropanoid biosynthesis, initial reactions -> flavonoid biosynthesis
Expected taxonomic range: Spermatophyta
